Reaction: acetoacetyl-CoA + CO2 + CoA = acetyl-CoA + malonyl-CoA + H(+)
Mass and charge balanced.
Compounds:
- acetoacetyl-CoA (MNXM1103802; chebi:57286), C25H36N7O18P3S, charge -4, SMILES CC(=O)CC(=O)SCCNC(=O)CCNC(=O)[C@H](O)C(C)(C)COP(=O)([O-])OP(=O)([O-])OC[C@H]1O[C@@H](N2C=NC3=C2N=CN=C3N)[C@H](O)[C@@H]1OP(=O)([O-])[O-]
- CO2 (MNXM13; chebi:16526), CO2, charge 0, SMILES O=C=O
- CoA (MNXM727276; chebi:57287), C21H32N7O16P3S, charge -4, SMILES CC(C)(COP(=O)([O-])OP(=O)([O-])OC[C@H]1O[C@@H](N2C=NC3=C2N=CN=C3N)[C@H](O)[C@@H]1OP(=O)([O-])[O-])[C@@H](O)C(=O)NCCC(=O)NCCS
- acetyl-CoA (MNXM1104266; chebi:57288), C23H34N7O17P3S, charge -4, SMILES CC(=O)SCCNC(=O)CCNC(=O)[C@H](O)C(C)(C)COP(=O)([O-])OP(=O)([O-])OC[C@H]1O[C@@H](N2C=NC3=C2N=CN=C3N)[C@H](O)[C@@H]1OP(=O)([O-])[O-]
- malonyl-CoA (MNXM1106093; chebi:57384), C24H33N7O19P3S, charge -5, SMILES CC(C)(COP(=O)([O-])OP(=O)([O-])OC[C@H]1O[C@@H](N2C=NC3=C2N=CN=C3N)[C@H](O)[C@@H]1OP(=O)([O-])[O-])[C@@H](O)C(=O)NCCC(=O)NCCSC(=O)CC(=O)[O-]
- H(+) (MNXM1; mnx:PROTON), H, charge 1, SMILES [H+]

The same reaction in each source database:
- KEGG: Acetyl-CoA + Malonyl-CoA <=> Acetoacetyl-CoA + CoA + CO2
- MetaCyc: acetyl-CoA + malonyl-CoA + H+ => acetoacetyl-CoA + coenzyme A + CO2
- Rhea: malonyl-CoA + acetyl-CoA + H(+) = acetoacetyl-CoA + CO2 + CoA
- ModelSEED: Acetyl-CoA + H+ + Malonyl-CoA = CoA + CO2 + Acetoacetyl-CoA

Names: acetyl-CoA:malonyl-CoA C-acetyltransferase (decarboxylating); NphT7; R09527; acetoacetyl-CoA synthase
EC numbers: 2.3.1.194 (acetoacetyl-CoA synthase)
Source identifiers: KEGG R09527, MetaCyc RXN-11497, Rhea 28250, ModelSEED rxn16368
MetaNetX MNXR112946
